Reaction: (6R)-10-formyltetrahydrofolate + ATP + L-glutamate = 10-formyltetrahydrofolyl-L-glutamate + ADP + phosphate
Not balanced or not checked.

The same reaction in each source database:
- BiGG: ADP C10H12N5O10P2 + Phosphate + 10-Formyltetrahydrofolyl L-glutamate = 10-Formyltetrahydrofolate + ATP C10H12N5O13P3 + L-Glutamate

Names: 10-Formyltetrahydrofolate:L-glutamate ligase (ADP-forming); tetrahydrofolate synthase
EC numbers: 6.3.2.17 (tetrahydrofolate synthase)
Source identifiers: BiGG 10FTHFGLULL, BiGG 10FTHFGLULLm
MetaNetX MNXR137935
